Interaction between L1 and Ankyrins

Organism: Homo sapiens
Source: Reactome R-HSA-445095

Parent pathway: L1CAM interactions

Ankyrins are a family of adaptor proteins that couple membrane proteins such as voltage gated Na+ channels and the Na+/K+ anion exchanger to the spectrin actin cytoskeleton. Ankyrins are encoded by three genes (ankyrin-G, -B and -R) of which ankyrin-G and -B are the major forms expressed in the developing nervous system. Ankyrins bind to the cytoplasmic domain of L1 CAMs and couple them and ion channel proteins, to the spectrin cytoskeleton. This binding enhances the homophilic adhesive activity of L1 and reduces its mobility within the plasma membrane. L1 interaction with ankyrin mediates branching and synaptogenesis of cortical inhibitory neurons.
References, PMID: 18839070, 20156840, 16904324, 19356150

Steps (the source gives no order; links and order are inferred where one step's product is used by another):

1. Phosphorylation of Y1229 in L1
Binding of ankyrins is dependent on the phosphorylation and dephosphorylation state of the tyrosine in the L1 FIGQY motif. In the dephosphorylated state ankyrins bind to L1 and in the phosphorylated state L1 releases from ankyrins and binds to doublecortin.
The specific kinase that is responsible for the phosphorylation of this tyrosine residue is still unknown, but components of the MAP kinase pathway may regulate this event. Tyrosine phosphorylation abolishes ankyrin binding and also increases L1 lateral mobility and neurite growth
Reaction: L1 trans-homodimer:Ankyrin [plasma membrane] + ATP [cytosol] -> ADP [cytosol] + ANK1-3 [cytosol] + pL1 (Y1229):L1CAM [plasma membrane]
Catalyst: unidentified protein tyrosine kinase [cytosol], protein tyrosine kinase activity (EC 2.7.10.2)
Where:
  L1 trans-homodimer:Ankyrin = complex of ANK1-3, L1 homodimer
  ANK1-3 = any of ANK1, ANK2, ANK3
  L1 homodimer = complex of 2 L1CAM
  pL1 (Y1229):L1CAM = complex of L1CAM, p-Y1229-L1CAM
  p-Y1229-L1CAM: with O4'-phospho-L-tyrosine at 1229
References, PMID: 16597699
Followed by: step 2

2. L1 dimer binds Ankyrin
L1 recruits membrane skeletal component ankyrin to cell to cell contact sites in response to cis interaction with homophilic axonin 1/TAG 1 or trans L1 L1 homophilic interaction although in mammalian cells trans binding interactions are not required. L1 interacts with ankyrin proteins through two highly conserved amino acid sequence motifs, LADY and FIGQY.
Ankyrin binding immobilizes L1 molecules in the neuronal plasma membrane. This interaction is required for axon maintenance. L1 also elevates cyclic AMP levels in neurons via ankyrin B and mediates Ca+2 dependent attraction.The L1/ankyrin interaction is a vital determinant of synaptic targeting of retinal axons to the superior colliculus and cooperates with EphrinB/EphB signaling to induce axon branch attraction.
Reaction: ANK1-3 [cytosol] + L1 homodimer [plasma membrane] -> L1 trans-homodimer:Ankyrin [plasma membrane]
References, PMID: 11222639, 18171935
Followed by: step 3, step 1

3. L1 linked to actin cytoskeleton by ankyrin
Ankyrins are bifunctional linker proteins that tether L1 to the membrane associated, spectrin based actin cytoskeleton. Spectrin is a tetramer of two alpha- and two beta-chains. The spectrin alpha chain has 21 and the beta chain has 16 (conventional beta) or 30 (heavy beta) successive triple helix repeats. At the N-terminus of beta spectrin, there is a pair of CH (calponin homology) domains which together form an actin binding domain, while the triple helical repeats 14-15 bind ankyrin.
Interaction with spectrin bound F-actin blocks the mobility of L1 and this immobilization mediates adjacent neuron adhesions.
Reaction: L1 trans-homodimer:Ankyrin [plasma membrane] + SPTA:SPTB:F-actin [cytosol] -> L1 dimer:Ankyrin:Spectrin:F-actin [plasma membrane]
Where:
  SPTA:SPTB:F-actin = complex of F-actin, SPTA:SPTB
  SPTA:SPTB = complex of Spectrin alpha chain, Spectrin beta chain
  Spectrin alpha chain = any of SPTA1, SPTAN1
  Spectrin beta chain = any of SPTB, SPTBN1, SPTBN2, SPTBN4, SPTBN5
  L1 dimer:Ankyrin:Spectrin:F-actin = complex of L1 trans-homodimer:Ankyrin, SPTA:SPTB:F-actin
References, PMID: 11222639, 17223356, 16904324

4. Ankyrins link voltage-gated sodium and potassium channels to spectrin and L1
Ankyrins link both L1 and ion channel proteins, coupling them to the spectrin actin cytoskeleton. In the nervous system ankyrins interact with voltage gated channels and cluster them in axon initial segments to generate action potentials. At these points the actin spectrin network is linked via ankyrins to voltage gated sodium channels, L1, and the voltage gated potassium ion channel subunits, KCNQ2 and KCNQ3.
Reaction: KCNQ2,3, SCNAs:SCNBs + NFASC:NRCAM:ANK1-3:SPTA:SPTB:F-actin -> NFASC:NRCAM:ANK1-3:SPTA:SPTB:F-actin:KCNQ2,3, SCNAs:SCNBs
Compartment: plasma membrane
Where:
  KCNQ2,3, SCNAs:SCNBs = any of KCNQ2,3, SCNAs:SCNBs
  KCNQ2,3 = any of KCNQ2, KCNQ3
  SCNAs:SCNBs = complex of SCNAs, SCNBs
  SCNAs = any of SCN5A, SCN1A, SCN2A, SCN3A, SCN4A, SCN7A, SCN8A, SCN9A, SCN10A, SCN11A
  SCNBs = any of SCN1B, SCN2B, SCN4B, SCN3B
  NFASC:NRCAM:ANK1-3:SPTA:SPTB:F-actin = complex of SPTA:SPTB:F-actin, ANK1-3, NFASC:NRCAM
  NFASC:NRCAM = complex of NrCAM, NFASC
  NFASC:NRCAM:ANK1-3:SPTA:SPTB:F-actin:KCNQ2,3, SCNAs:SCNBs = complex of NFASC:NRCAM:ANK1-3:SPTA:SPTB:F-actin, KCNQ2,3, SCNAs:SCNBs

Genes (29): ANK1, ANK2, ANK3, KCNQ2, KCNQ3, L1CAM, NFASC, NRCAM, SCN10A, SCN11A, SCN1A, SCN1B, SCN2A, SCN2B, SCN3A, SCN3B, SCN4A, SCN4B, SCN5A, SCN7A, SCN8A, SCN9A, SPTA1, SPTAN1, SPTB, SPTBN1, SPTBN2, SPTBN4, SPTBN5